pathway: Glycosphingolipid biosynthesis - globo series

ModelSEED model template for microbial. Each reaction is followed by the functional roles that bring it into a model.

GDP-L-fucose + Galactosylgloboside <=> GDP + Globo-H (rxn31285; gapfilling)
H2O + Globoside <=> N-Acetyl-D-chondrosamine + Globotriaosylceramide (rxn31484; gapfilling)